Fragile X syndrome (part 1 of 2)
Homo sapiens pathway, WikiPathways WP4549
Classified as: fragile X syndrome; brain disease pathway; neuron; disease pathway; autism spectrum disorder

Fragile X syndrome (FXS) is a monogenetic disorder caused by a mutation in the FMR1 gene and the most common form of inherited intellectual disability and autism spectrum disorder (ASD). Patients with FXS show a range of typical physical features such as macro-orchidism in males, a long and narrow face, large and protruding ears, and hyperextensible joints. Common comorbidities of FXS are neuropsychiatric disorders such as hyperactivity, depression and anxiety. 
The mutation of FMR1 in FXS disrupts production of the FMR1 gene product, the fragile mental retardation protein (FMRP). The main function of FMRP is to locally act as a translational repressor for target mRNAs and thereby regulate de novo protein synthesis and ultimately synaptic plasticity. FMRP, together with the mTOR pathway and the ERK pathway regulates expression of target mRNAsn mediated by stimulation of Group I metabotropic glutamate receptors (mGluR) and thereby regulate  α-amino-3-hydroxy-5-methyl-4-isoxazolepropionic acid receptor (AMPAR) internalisation and thus long term depression (LTD).  LTD is a form of synaptic plasticity which is involved in learning and memory. Lack of FMRP leads to exaggerated mGluR dependant LTD, which accounts for most of FXS pathogenesis.

Interactions:
- GRIN2B needs Glutamate
- GRIN2B is converted to GRIN2B (catalysed by FYN; PMID 17644144)
- GRIN2B binds DLG4 (PSD-95 (postsynaptic density protein 95) is is recruited and interacts with the NR2 subuni of the NMDA receptor upon NDMAR activation.; PMID 15673435)
- GRIN2B leads to GRIN2B (dashed line)
- GRIN2B stimulates Influx Ca2+
- GRIN2B is converted to GRIN2B (catalysed by PTPN5; PMID 17644144)
- DLG4 binds SYNGAP1 (Activated PSD-95 directly interacts with synaptic ras GTPase-activating protein (SynGAP); PMID 15673435)
- Influx Ca2+ stimulates (PPP3CA, PPP1CA) (Modest activation of NMDAR leads to repeated occurance of a small Ca2+ influx which leads to the activation of NMDA dependant protein phosphatases, protein phosphatase 1 and Calcineurin; PMID 22510460)
- Influx Ca2+ stimulates CAMK2B (Maximal influx of Ca2+ through strong activation NMDAR activates PICK1 (Protein Interacting with C Kinase - 1); PMID 22510460)
- CLTCL1:CLTC:CLTB:CLTA complex binds AP2A1:AP2B1:AP2S1:AP2M1 complex
- AP2A1:AP2B1:AP2S1:AP2M1 complex binds GRIN2B (AP2 binds to tyrosine-based internalization motif (YELK) which contains the Y1472 site which results in clathrin mediated endocytosis of NR2B (GRIN2B); PMID 17644144)
- (GRM5, GRM1) needs Glutamate
- (GRM5, GRM1) stimulates Endocannabinoids (Group I mGluR activation stimulates eCB signalling and leads to actovation and mobilization of endocannabinoids which inhibit the release of GABA.; PMID 30402088)
- (GRM5, GRM1) stimulates PLCB1 (LOC105372522) (Group I mGluRs are coupled to PLC (Phospholipase C) through Gαq. Activation of mGluR by glutamate leads to activation of PLC which triggers the PLC signalling pathway)
- (GRM5, GRM1) modifies HOMER1 (mGluR is bound to HOMER which mediates activation of the PI3K-Akt-mTOR pathway; PMID 18184796)
- (GRM5, GRM1) stimulates SRC
- Endocannabinoids stimulates CNR1 (mGluR mediated mobilization of endocannabinoids activates cannabinoid receptor 1(CNR1) on the presynaptic cholecystokinin interneuron terminal located in the hippocampus. This in turn suppresses GABA release.; PMID 20410124)
- CNR1 inhibits γ-aminobutyric acid (Activation adn mobilization of endocannabinoids through mGluR activation negatively regulates GABA release from the synapse.; PMID 30402088)
- HOMER1 binds AGAP2 (Homer mediates the association between type I mGluR to PIKE-L; PMID 14676271)
- AGAP2 binds PIK3CB (PIKE-L (Phosphatidylinositol 3-kinase enhancer) binds to PI3K and stimulates PI3K's kinase activity; PMID 14676271)
- SRC modifies RAF1 (Scr is activated through mGluR and can activate the ERK pathway through RAF1; PMID 19602257)
- (GRM5, GRM1) leads to Audiogenic seizures
- (GRM5, GRM1) leads to Enteric innervation of the ileum
- (GRM5, GRM1) leads to Neocortical layer 5 neurons
- (GRM5, GRM1) leads to Suprachiasmatic nucleus
- (GRM5, GRM1) leads to Corticostriatal synapse
- (GRM5, GRM1) leads to C-fiber innervation
- (GRM5, GRM1) leads to Anterior cingulate cortex
- HOMER1 binds (GRM5, GRM1)
- 2xPRKACA:2xPRKAR1A complex binds AKAP5
- AKAP5 binds DLG4
- DLG4 binds GRIA1
- SHANK1 binds HOMER1 (Shank, a major scaffolding protein in the PSD, binds to the EVH1 domain of the Homer protein, together they form a mesh-like structure and are involved the recruitment of proteins at the synapse and are required for structural integrity of dendritic spines.; PMID 19345194)
- PPP3CA binds DNM1 (Calcineurin-dynamin 1 interaction is essential from AMPA clathrin-mediated receptor endocytosis. The formation of the calcineurin-dynamin 1 complex is dependent on Ca2+ influx.; PMID 10473536)
- DNM1 stimulates CLTCL1:CLTC:CLTB:CLTA complex (Calcineurin/Dynamin 1 complex stimulates clathrin-mediated endocytosis of AMPAR; PMID 10473536)
- CLTCL1:CLTC:CLTB:CLTA complex binds AP2A1:AP2B1:AP2S1:AP2M1 complex (Clathrin mediates AMPAR endocytosis by binding to AP-2 complex. AP-2 complex is bound to AMPAR and recruits clathrin to the receptor to form a clathrin-coated vesicle containg AMPAR.; PMID 29410531)
- AP2A1:AP2B1:AP2S1:AP2M1 complex binds GRIA2:GRIA1 complex (Adaptor protein 2 (AP2) interacts with AMPAR and mediates recruitment of clathrin and clathrin-mediated endocytosis of AMPAR.; PMID 30364226)
- GRIA2:GRIA1 complex is converted to GRIA2:GRIA1 complex (catalysed by CAMK2B; PMID 22510460)
- GRIA2:GRIA1 complex leads to GRIA2 (stimulated by (SH3GL1, DNM2, SH3GL3); dashed line; AMPAR internaliztion/endocytosis is clathrin mediated and activated through NMDAR stimulation. Local protein synthesis of postsynaptic, dendritic localized mRNAs, regulated through mGluR receptor activation and FMRP regulation, results in internalization of AMPAR, which is a key step in mGluR-mediated long term depression (LTD).; PMID 22017584)
- GRIA2:GRIA1 complex is converted to GRIA2:GRIA1 complex (catalysed by PTPN5, (PPP3CA, PPP1CA); PMID 20188650, 22510460)
- GRIA2 leads to GRIA2:GRIA1 complex (dashed line; AMPAR receptors can be recycled and re-inserted into the membrane)
- PIP2 cleaves DAG1 (catalysed by (PLCB1 (LOC105372522), PLCG1); PMID 27239350)
- PIP2 cleaves ITPR1
- DAG1 modifies PRKCA
- PRKCA modifies RAF1 (mGluR activation leads to activation of the PLC pathway which induces release of Ca2+ and PKC. PKC will phohsphorylate and activate RAF1 and tehereby activate RAF1 and thus the ERK pathway; PMID 30447757)
- ITPR1 stimulates CAMK1 (with release of Ca2+; Generation of IP3 from PIP2 via PLC lead to the release of intracellular Ca2+. This leads to the activation CaM (Ca2+-calmodulin) dependant pathways; PMID 27239350)
- CAMK1 modifies cAMP
- CAMK1 stimulates CAMK4 (CaM phosphorylates CAMIV; PMID 27239350)
- cAMP modifies PRKCA (mGluR activation leads to activation of the PLC IP3 pathway to release Ca2+ and activate PKC alpha which phohphorylates AMPAR subunit GluA2 at Ser880 and induces endocytosis of AMPAR; PMID 27847432)
- cAMP binds 2xPRKACA:2xPRKAR1A complex (Elevated cAMP levels lead to the activation of cAMP dependant protein kinase (PKA); PMID 16125054)
- cAMP is converted to Defective cAMP production
- PRKCA binds PICK1 (PKCα is recruited by PICK1 and binds to the PDZ domain of PICK1 and subsequently phosphorylates GluR2 subunit of AMPAR. Phosphorylation of GluR2 by PKCα is necessary for PICK1 binding, since GRIP and PICK1 have the same binding site on the domain and GRIP dissociation is necessary for PICK1 binding and consequent endocytosis of AMPAR; PMID 16055064)
- PICK1 binds GRIA2:GRIA1 complex (PICK1 recruits PKCα which phophorylates AMPAR subunit GluA2 at Ser880 and thereby dissociates GRIP from AMPAR allowing PICK1 to bind to the GluA2. PICK1/GluA2 interaction induces AMPAR endocytosis.; PMID 20188650, 16055064)
- 2xPRKACA:2xPRKAR1A complex modifies RAP1GAP
- RAP1GAP modifies BRAF
- NTRK2 needs BDNF
- NTRK2 modifies PLCG1 (Activated TrkB (tyrosine kinase B) recruits and activates PLC, this triggers PLC intracellular cascades; PMID 20186705)
- NTRK2 binds (SHC1, GRB2, PTPN11) (Activation of TrkB and thus autophosphorylation of its Try515 site recruits and phosphorylates Shc. Subsequently, Shc interacts with the adapotor protein Grb2 which recruits and activates SOS (a GEF).; PMID 20186705)
- (SHC1, GRB2, PTPN11) binds SOS1
- (SHC1, GRB2, PTPN11) modifies GAB1 (Activation of TrkB recruits and activates Shc and adaptor protein Gbr2. PI3K is activated via Gbr2 through Gab1.; PMID 20186705, 16939974)
- GAB1 stimulates PIK3CB (PI3K is activated via Gbr2 through Gab1 by a TrkB dependant manner.; PMID 16939974)
- MAP1B binds GRIP2:GRIP1 complex (MAP1b interacts with GRIP and sequesters GRIP and associated AMPAR from the synaptic surface; PMID 20188650)
- GRIP2:GRIP1 complex binds GRIA2:GRIA1 complex (Glutamate Receptor Interacting Protein (GRIP) interacts with AMPAR binding protein (ABP or GRIP2) to anchor AMPARs at synaptic and intracelluar membranes, thereby inhibiting AMPAR internalization.; PMID 16055064)
- mGluR-LTP leads to Amygdala
- EIF4EBP2 is converted to EIF4EBP2 (catalysed by AKT1S1:DEPTOR:TELO2:RPTOR:MLST8:MTOR:TTI1 complex; PMID 14585353)
- EIF4EBP2 inhibits EIF4G1:EIF4E:EIF4A1 complex (4E binding protein (4E-BP) associates with eIF4E, thereby inhibits the assembly of the eIF4F complex and represses translation; PMID 9472019)
- CREB1 is converted to CREB1 (catalysed by CAMK4, 2xPRKACA:2xPRKAR1A complex; PMID 27239350)
- CREB1 stimulates FMR1 (Phosphorylated CREB initiates CREB-dependant transcription of the FMR1 gene, thereby CREB upregulates FMRP (FMR1 gene product); PMID 27239350)
- FMR1 -> FMR1 (transcription/translation)
- FMR1 binds MAPB1 (MAP1LC3B) (PMID 19968948)
- FMR1 is converted to FMR1 (catalysed by RPS6KB1; PMID 18474609)
- MAPB1 (MAP1LC3B) binds AKT1S1:DEPTOR:TELO2:RPTOR:MLST8:MTOR:TTI1 complex (PMID 19968948)
- AKT1S1:DEPTOR:TELO2:RPTOR:MLST8:MTOR:TTI1 complex stimulates RPS6KB1 (mTORC1 phosphorylates and activates S6K1 which induces its kinase activity; PMID 22017584)
- AKT1S1:DEPTOR:TELO2:RPTOR:MLST8:MTOR:TTI1 complex inhibits PPP2R5B (with P; Activated mTORC1 phophorylates PP2A, thereby inhibiting PP2A's phopsphatase activity; PMID 22017584)
- FMR1 inhibits AGAP2 (FMRP represses the action PIKE and thereby negatively regulates the mTOR pathway; PMID 20505079)
- FMR1 inhibits PIK3CB (FMRP represses the action PI3K and thereby negatively regulates the mTOR pathway; PMID 22017584)
- FMR1 is converted to FMR1 (catalysed by PPP2R5B; PMID 14570712)
- FMR1 binds CYFIP1
- FMR1 binds Stalled polyribosomes
- FMR1 binds DICER1
- FMR1 stimulates (GABRD, ABAT, GAD1 RNA, SLC6A1, GAD1, ALDH5A1, GPHN, GABRG2, GABRA1, GABRB2, GABRA1 RNA, GABRB2 RNA, GABRG2 RNA, GPHN RNA, SLC6A1 RNA, ABAT RNA, ALDH5A1 RNA)
- CYFIP1 binds EIF4G1:EIF4E:EIF4A1 complex
- DICER1 binds miR-125b:AGO2:miR-132:miR-196a:TARBP2 complex (PMID 12368261)
- MAPK1 is converted to MAPK1 (catalysed by (MAP2K2, MAP2K1); PMID 21167873)
- MKNK1 is converted to MKNK1 (catalysed by MAPK1; PMID 21167873)
- MKNK1 modifies EIF4G1:EIF4E:EIF4A1 complex (Activation of MNK1 phosphorylates eIF4E of the eIF4E-CYFIP1-FMRP inhibitory complex. The phosphorylation of eIF4E releases the CYFIP1-FMRP complex from the mRNA and enables translation; PMID 28859574)
- mGluR-LTD leads to Cerebellar cortex
- mGluR-LTD leads to Hippocampus CA1
- PTPN5 RNA -> PTPN5 (transcription/translation)
- GRIA1 RNA -> GRIA1 (transcription/translation)
- ARC RNA -> ARC (transcription/translation)
- ARC binds (SH3GL1, DNM2, SH3GL3) (ARC interacts with dynamin and isoforms of endophilin (isoform 2 and 3 only) to stimulate AMPAR internalization and thus negatively regulate AMPAR surface expression. Rapid mGluR-mediated synthesis of ARC is required for to maintain decrease in surafce AMPAR and thereby maintaining LTD.; PMID 17088211, 20188650)
- GRIA2 RNA -> GRIA2 (transcription/translation)
- MAP1B RNA -> MAP1B (transcription/translation)
- GRIN2B -> GRIN2B (transcription/translation)
- GPHN RNA -> GPHN (transcription/translation)
- CAMK2A RNA -> CAMK2A (transcription/translation)
- CAMK2A modifies HOMER1
- GRIN2A -> GRIN2A (transcription/translation)
- SLC6A1 RNA -> SLC6A1 (transcription/translation)
- DLG4 RNA -> DLG4 (transcription/translation)
- GRIN1 -> GRIN1 (transcription/translation)
- ABAT RNA -> ABAT (transcription/translation)
- DLGAP3 RNA -> DLGAP3 (transcription/translation)
- miR-196a inhibits HOXB8 (PMID 24727796)
- GRM5 RNA -> GRM5 (transcription/translation)
- miR-125b inhibits (EPHA4, GRIN2A, CDKN2A)
- SHANK1 -> SHANK1 (transcription/translation)
- GABRD -> GABRD (transcription/translation)
- miR-132 inhibits (ARHGAP32, MECP2)
- APP RNA -> APP (transcription/translation)
- ALDH5A1 RNA -> ALDH5A1 (transcription/translation)
- EEF1A1 RNA -> EEF1A1 (transcription/translation)
- DUSP3 RNA -> DUSP3 (transcription/translation)
- GAD1 RNA -> GAD1 (transcription/translation)
- CYFIP2 RNA -> CYFIP2 (transcription/translation)
- GABRA1 RNA -> GABRA1 (transcription/translation)
- HCN1 RNA -> HCN1 (transcription/translation)
- GABRB2 RNA -> GABRB2 (transcription/translation)
- CPT1A RNA -> CPT1A (transcription/translation)
- KCNC1 RNA -> KCNC1 (transcription/translation)
- GABRG2 RNA -> GABRG2 (transcription/translation)
- SLC16A1 RNA -> SLC16A1 (transcription/translation)
- KCND2 RNA -> KCND2 (transcription/translation)
- ALDH3A2 RNA -> ALDH3A2 (transcription/translation)
- Dysregulation of GABAergic synaptic transmission leads to Subiculum
- Dysregulation of GABAergic synaptic transmission leads to Somatosensory cortex
- Dysregulation of GABAergic synaptic transmission leads to Hippocampus CA1
- Dysregulation of GABAergic synaptic transmission leads to Striatum
- Dysregulation of GABAergic synaptic transmission leads to Basolateral amygdala
- MMP9 RNA -> MMP9 (transcription/translation)
- ABCD3 RNA -> ABCD3 (transcription/translation)
- EPS8L1 RNA -> EPS8L1 (transcription/translation)
- TECR RNA -> TECR (transcription/translation)
- PTEN RNA -> PTEN (transcription/translation)
- PTEN inhibits (GABRG2, GABRA1, GABRB2, GABRA1 RNA, GABRB2 RNA, GABRG2 RNA)
- NMDA receptor stimulates NMDA receptor (Hypofunction in the hippocampal dentate gyrus may partly contribute to cognitive impairments in FXS.; PMID 30705620)
- Group I mGluR leads to Group I mGluR (Enhanced Group I mGluR activity has been reported in FMR1 KO animal models. Overactivation of GluR1/5 mediate most symptomes of FXS.; FXS symptoms linked with Group I mGluR overactivation are illustrated in the above red box)
- [PI3K-Akt-mTOR pathway] leads to [PI3K-Akt-mTOR pathway] (FMRP negatively regulates the mTOR pathway through inhibition of PIKE and PI3K. In FXS, FMRP is lost, this leads to suppression of the negative feedback given to the mTOR pathway and leads to upregulation of PIKE and PI3K. Altogether, the mTOR signalling pathway is upregulated.)
- KRAS is converted to KRAS (catalysed by SOS1)
- KRAS is converted to KRAS (catalysed by NF1, SYNGAP1; PMID 15673435)
- KRAS stimulates PIK3CB (Activation of PI3K through activated Ras mediated by the TrkB signalling pathway; PMID 16939974)
- KRAS binds RAF1 (Activated, GTP bound Ras, recruits RAF1, BRAF and ARAF, the MAP3K (MAP kinase kinase kinase) trier of the cascade, and stimulates their protein kinase activity; PMID 11237210, 21167873)
- KRAS binds BRAF (Activated, GTP bound Ras, recruits RAF1, BRAF and ARAF, the MAP3K (MAP kinase kinase kinase) trier of the cascade, and stimulates their protein kinase activity; PMID 21167873)
- KRAS binds ARAF (Activated, GTP bound Ras, recruits RAF1, BRAF and ARAF, the MAP3K (MAP kinase kinase kinase) trier of the cascade, and stimulates their protein kinase activity; PMID 21167873)
- PIP2 is converted to PIP3 (catalysed by PIK3CB; PMID 14585353)
- PIP3 is converted to PIP2 (catalysed by PTEN; PMID 14585353)
- PIP3 binds PDK1 (PIP3 recruits PDK1 and Akt to the membrane; PMID 14585353)
- PDK1 modifies AKT1 (PDK1 phosphorylates and activates Akt; PMID 14585353)
- AKT1 binds TSC2 (AKT directly phosphorylates TSC2 on Ser939, Ser981 and Thr1462. This leads to inactivation of TSC2, which inhibits its GAP (GTPase-accelerating protein) activity; PMID 27889578)
- RHEB is converted to RHEB
- RHEB is converted to RHEB (inhibited by TSC1:TSC2:TBC1D7 (TBC1D7-LOC100130357) complex; PMID 27889578)
- RHEB stimulates AKT1S1:DEPTOR:TELO2:RPTOR:MLST8:MTOR:TTI1 complex (Through inhibition of the TSC complex and thus conversion of RHEB-GTP to RHEB-GDP, there is accumulation of RHEB-GTP which stimulates and activates mTORC1.; PMID 27889578)
- mTORC1 leads to mTORC1 (Increased activation of mTOR due to upregulation of PIKE and PI3K (negative feedback from experted on PIKE and PI3K by FMRP is abolished))
- (MAP2K2, MAP2K1) is converted to (MAP2K2, MAP2K1) (catalysed by DUSP3, PTPN5)
- (MAP2K2, MAP2K1) is converted to (MAP2K2, MAP2K1) (catalysed by BRAF, ARAF, RAF1; PMID 21167873)
- AMPAR internalization is converted to AMPAR internalization
- EPHA4 leads to EPHA4
- GRIN2A leads to GRIN2A
- GABA A receptor subunits leads to GABA A receptor subunits (Loss of FMRP has as a consequence, reduced expression of GABA A receptors. GABA A receptor deficiency leads to the occurence of epileptic seizure in FXS.; PMID 24044036)
- CDKN2A leads to CDKN2A

Also drawn, without a connecting line: GRIA1:GRIA2 complex; GRM1; GRM5; PPP1CA; SHC1; PTPN11; GRB2; MAP2K1; MAP2K2; SH3GL3; SH3GL1; DNM2; ARHGAP32; HOXB8; MECP2

Genes and proteins (124): CNR1, SRC, GABRD, GRIN2A, EEF1A1, KCND2, DUSP3, HCN1, FYN, MMP9, KCNC1, EPS8L1, MAP1LC3B, GRM5, CYFIP2, HOMER1, ABAT, BDNF, AP2A1, LOC105372522, GAD1, CLTCL1, PPP3CA, GRIP2, CREB1, DLG4, SLC6A1, PRKCA, PRKACA, EIF4G1, ALDH5A1, SHC1, GRIA1, CLTC, AP2B1, CPT1A, PTPN5, GRB2, CLTB, GPHN, GRIP1, GRIA2, APP, miR-125b, CAMK4, PTPN11, AP2S1, AGO2, AKAP5, GABRG2, CAMK1, ARHGAP32, GAB1, GABRA1, DNM1, DICER1, AP2M1, PICK1, DAG1, GRIN2B, GABRB2, NTRK2, SLC16A1, CLTA, SYNGAP1, ITPR1, PPP1CA, PLCG1, CAMK2B, SHANK1, DLGAP3, MAP2K2, FMR1, MAP1B, ARC, MKNK1, RPS6KB1, MAPK1, KRAS, CYFIP1, AKT1S1, MAP2K1, CAMK2A, SOS1, PPP2R5B, EIF4EBP2, RAF1, NF1, EIF4E, DEPTOR, TELO2, RPTOR, MLST8, MTOR, PIK3CB, TTI1, RHEB, GRM1, PDK1, AGAP2, PTEN, TSC1, AKT1, TSC2, TBC1D7-LOC100130357, ALDH3A2, ABCD3, TECR, PRKAR1A, miR-132, miR-196a, SH3GL1, DNM2, EIF4A1, TARBP2, MECP2, EPHA4, CDKN2A, HOXB8, BRAF, ARAF, SH3GL3, GRIN1, RAP1GAP

Metabolites: Glutamate (CHEBI:14321), cAMP (CHEBI:17489), γ-aminobutyric acid (CHEBI:16865), PIP2 (CHEBI:18348), Endocannabinoids (CHEBI:67197), PIP3 (CHEBI:16618)

Linked pathways: BDNF-TrkB signaling; PI3K-Akt-mTOR pathway; CAMKIV-CREB pathway; MEK-ERK-Mnk1 pathway
Diagram labels: AP-2; Clathrin; Upregulation; P at Y1472; Downregulation; Deletion; PKA; NMDAR LTP; Overactivation; NMDAR insertion; NMDAR internalization; Hypofunction; NMDAR LTD; GDP; NMDA receptor pool; AMPA receptor; TrkB receptor; GTP; TSC complex; P at Thr308; AMPAR exocytosis; P at Ser500; eIF4F complex; AMPA receptor pool; LTD proteins; Receptor subunits; GABAergic synapse components; RISC complex; NMDAR subunits; Other targets; Lipid and glucose metabolism; Dysregulated metabolic homeostasis
Notes on components:
- FYN: Tyrosine-protein kinase Fyn (FYN) is a member of the Src family of tyrosine kinases which is involved in the regulation of brain function.
- HOMER1: The short splice variant of Homer, Homer1a, competes with Homer 1 for the binding site on mGluR. In FXS mouse model, Homer1a has been shown to associate more with mGluR than Homer1, thereby it disrupts mGluR signalling and causes constitutive, agonist-independent activity of Group I mGluR.
- ABAT: 4-aminobutyrate aminotransferase (ABAT) is involved in GABA catabolism.
- [PI3K-Akt-mTOR pathway]: Activation of mTOR pathway is required for mGlur-LTD. mTOR activation is believed to sustain the increase in overall rate of mRNA translation at the synapse.
- GRIP2: Glutamate receptor-interacting protein 2 (GRIP2) also called AMPAR binding protein (ABP) interacts with GRIP1 to regulate AMPAR trafficking
- DLG4: postsynaptic density protein 95 (PSD-95 also known as SAP-90, encoded by the gene DLG4) is a PSD scaffolding protein, located at synapses, which is involved in the modulation of AMPAR ineternalization, stabilization of dendritic spines and synaptic strength. Translation of PSD-95 is negatively regulated by FMRP and miR-125a and positively regulated by mGluR activation. PSD-95 anchors synaptic proteins at the membrane and thus plays a cruicial role in synaptic plasticity and NMDAR-dependant LTP. In that sense, PSD-95 has a binary role, it serves as a structural scaffold which anchors AMPARs at the synapse. It also acts as a signalling scaffold required for LTD.
- SLC6A1: Sodium- and chloride-dependent GABA transporter 1 (SLC6A1 or GAT-1) has a function in GABA reuptake in the cortex, cerebellum and the whole forebrain. GAT-1 ends GABA action by removing GABA from the synaptic cleft and restoring it to presynaptic terminals.
- GAD1: Glutamate decarboxylase 1 (GAD1) encoded an enzyme (glutamic acid decarboxylase) that has a role in γ-aminobutyric acid (GABA) synthesis. The enzyme catalyzes the production of GABA from L-glutamic acid.
- [MEK-ERK-Mnk1 pathway]: Activation of ERK pathway is required for mGlur-LTD. ERK activation is thought to control the activation of specific mRNAs such as the LTD proteins.
- ALDH5A1: aldehyde dehydrogenase 5 family member A1 (ALDHA1) and encodes encodes a mitochondrial NAD(+)-dependent succinic semialdehyde dehydrogenaseis that is involved in the catalysis of GABA.
- γ-aminobutyric acid: γ-aminobutyric acid (GABA) is the major inhibitory neurotransmitter in the central nervous system.
- PRKACA: Exact subunits which make up PKA in thus pathway could not be found. PKA is made up of 2 regulary subunits and 2 catalytic subunits. Because no information on the composition of subunits in this case could have been found, subunits A have been used for regulatory and catalytic parts of PKA.